ACCS (1-aminocyclopropane-1-carboxylate synthase homolog (Arabidopsis)(non-functional))
Signalling relations curated in SPIKE. Organism: Homo sapiens.

Interacts with: FBF1 (Y2H) [PMID 16189514]; ACCS (Y2H) [PMID 16189514]; ACCS (Y2H) [PMID 16189514]